Relations of Homo sapiens E2F1 in Comparative Toxicogenomics Database, through Pathway Commons
Pathway Commons computed the links between genes from records about chemicals. Many just mean that two genes share a chemical or a treatment in the cited papers.

E2F1 controls expression of ATM; AURKA [PMID 23174854]; CCNE1 [PMID 7623816, 8618861, 9192872, 12101096, 14633988, 16179649 and 1 more]; DNMT3A [PMID 24639330]; HIC1 [PMID 19491197]; PTGS2 [PMID 24639330]; RRM2 [PMID 7623816, 15014447, 23954429]; RRM2B [PMID 26921499]; TERT [PMID 11433024, 19451745]; TP73 [PMID 11034215, 11101847, 12766778, 25124555].
E2F1 has its expression controlled by AHR [PMID 35687267]; ATR [PMID 26921499]; CCND1 [PMID 16406622]; CDK4 [PMID 16406622]; CHEK2 [PMID 26921499]; CYP3A4 [PMID 33884520]; ESR1 [PMID 28880708]; MEG3 [PMID 34520792]; RB1 [PMID 22751436]; SETD7 [PMID 25124555]; SP1 [PMID 7958836, 7958837, 9192872, 9689056, 9724731, 10766737 and 3 more]; TGFB1 [PMID 12417722]; TP53 [PMID 34042274].
E2F1 has its state changed by ABCB1 [PMID 15861398, 25124555]; ABCC1 [PMID 12018890, 22484375, 23052202, 27297967, 34042274]; ABCC11 [PMID 20718756, 22484375]; ABCC2 [PMID 15864128, 22484375]; ABCC4 [PMID 21483698, 22484375]; ABCG2 [PMID 17032904, 18829547, 19232821, 21971989, 22484375, 25124555]; ADIPOQ [PMID 19081562, 28880708]; AKR1B1 [PMID 25124555, 37257577]; AKR1C3 [PMID 19010312, 20036328, 28880708]; AQP9 [PMID 15336539, 16968895, 19100828, 23563754, 25953102, 34042274]; ARID5B [PMID 22484375, 24712521]; BMP15 [PMID 22366471, 28880708]; BMP2 [PMID 23313114, 28880708]; CGA [PMID 19501113, 20378682, 22451503, 28880708]; CGB3 [PMID 8263139, 18191855, 19368227, 20130263, 22429990, 22461451 and 2 more]; CGB5 [PMID 8263139, 18191855, 19368227, 20130263, 22429990, 22461451 and 2 more]; CGB8 [PMID 8263139, 18191855, 19368227, 20130263, 22429990, 22461451 and 2 more]; COMT [PMID 15288375, 28880708]; CSF3 [PMID 22940758, 34042274]; CYP19A1 [PMID 9435150, 16024248, 16030167, 16054388, 16569475, 21259292 and 4 more]; CYP1A1 [PMID 28880708, 31374317]; CYP2A6 [PMID 16601104, 16862215]; CYP2C19 [PMID 9714305, 28880708]; ESR1 [PMID 16061840, 28880708]; ESRRA [PMID 20351196, 28880708].
E2F1 has its state changed by FGF8 [PMID 28880708]; FGF9 [PMID 22798350, 28880708]; FSHB [PMID 8263139, 17028438, 18535249, 19081562, 19501113, 22067323 and 12 more]; GDF9 [PMID 22366471, 28880708]; HSD17B1 [PMID 16054388, 18855374, 28880708]; HSD17B12 [PMID 16166196, 17280614, 17641292, 28880708]; HSD17B2 [PMID 16054388, 28880708]; HSD17B4 [PMID 16054388, 28880708]; HSD17B7 [PMID 16054388, 28880708]; IGF1 [PMID 17656051, 19081562, 21239528, 21315524, 22798350, 23152920 and 2 more]; IGF2 [PMID 24055520, 28880708]; LHB [PMID 8263139, 19394185, 23433069, 28880708]; MTHFR [PMID 22484375, 24241962]; NAMPT [PMID 23315983, 28880708]; PRL [PMID 2943108, 12650681, 28880708]; SETD7 [PMID 25124555]; SLC19A1 [PMID 22484375, 25078587]; SLC22A4 [PMID 25124555, 37453608]; SLC22A5 [PMID 25124555, 37453608]; SLC22A6 [PMID 16098483, 22484375, 27377006, 28890383]; SLC22A7 [PMID 12065749, 15901346, 22484375]; SLC22A8 [PMID 16098483, 22484375, 27377006, 28890383, 35019195]; SLC29A4 [PMID 25124555, 37453608]; SLC2A1 [PMID 17064664, 34042274]; SLC46A1 [PMID 21879757, 22484375].
E2F1 has its state changed by SLC9A1 [PMID 25124555]; SLCO1A2 [PMID 16702441, 22484375]; SLCO1B1 [PMID 22484375, 24712521]; SULT1E1 [PMID 28880708]; TGFB1 [PMID 18635743, 28880708]; TNF [PMID 16030167, 28880708].
E2F1 is affected by (S)-colchicine [PMID 24211769]; (S)-naringenin [PMID 36235125]; 1-methyltryptophan [PMID 35687267]; 17beta-estradiol [PMID 14702633, 17872378, 23094148, 23684557, 24481588, 25210133 and 2 more]; 17beta-hydroxy-5alpha-androstan-3-one [PMID 15647840]; 2,2',4,4'-Tetrabromodiphenyl ether [PMID 26988655, 30796839]; 2,3,7,8-tetrachlorodibenzodioxine [PMID 15056799, 21802500]; 2,4-dibromophenyl 2,4,6-tribromophenyl ether [PMID 30796839]; 2-hydroxyoleic acid [PMID 16027227]; 27-Hydroxycholesterol [PMID 17872378]; 3-aminobenzamide [PMID 15670817]; 4,4'-sulfonyldiphenol [PMID 30684532]; 4-hydroxynon-2-enal [PMID 12419474]; 5-fluorouracil [PMID 34151400]; 5-nitroso-8-quinolinol [PMID 16497787]; Arsenic [PMID 19945496, 23174854]; Arsenic Trioxide [PMID 20016248, 24691991, 25174355, 25335113, 26046465, 34042274]; Aspidin [PMID 23628508]; Butylparaben [PMID 24481588]; CD437 [PMID 10766194]; Cardanol [PMID 26694491]; Copper [PMID 20971185, 30911355, 31162603]; Delta(9)-tetrahydrocannabinol [PMID 17934890]; FR900359 [PMID 37730182]; GW 3965 [PMID 31437187].
E2F1 is affected by Glyphosate [PMID 31295307]; Indeno[1,2,3-cd]pyrene [PMID 35687267]; N(alpha)-methyl-L-tryptophan [PMID 31054353]; N,N,N',N'-tetrakis(2-pyridylmethyl)ethylenediamine [PMID 33645215]; N-acetyl-L-cysteine [PMID 16497787]; N-benzyloxycarbonyl-L-leucyl-L-leucyl-L-leucinal [PMID 17934890]; N-methyl-N'-nitro-N-nitrosoguanidine [PMID 26921499]; Nicotine [PMID 16601104, 16862215, 20061081]; Nonylphenol [PMID 33516137]; PX-866 [PMID 26660119]; Resveratrol [PMID 19167446]; Selenium [PMID 19244175]; U0126 [PMID 35687267]; acetylsalicylic acid [PMID 17848598, 19908241, 20457246]; acrylamide [PMID 32763439]; acteoside [PMID 17634406]; adenine [PMID 24211769]; aflatoxin B1 [PMID 15120964, 23630614, 25378103]; all-trans-4-oxoretinoic acid [PMID 15982314]; all-trans-retinoic acid [PMID 12042460, 15982314, 16406622, 17218384, 23724009, 33167477]; alvocidib [PMID 12533675, 21239698]; amodiaquine [PMID 24113242]; aristolochic acid A [PMID 33212167]; atrazine [PMID 22378314]; azoxystrobin [PMID 33512557].
E2F1 is affected by benzo[a]pyrene [PMID 16406622, 20064835, 20624995, 21802500, 27901495, 32234424]; benzo[a]pyrene diol epoxide I [PMID 19150397]; benzo[d]isothiazol-3-one [PMID 14702633]; benzophenanthridine [PMID 23117580]; bisphenol A [PMID 21277958, 25933419, 30903817, 32145629, 33516137, 36235125 and 1 more]; cadmium atom [PMID 20839231]; cadmium dichloride [PMID 27510461, 32512071, 34520792, 35525383]; calcitriol [PMID 21592394]; cannabidiol [PMID 27714895, 27918106, 32992648, 33244087, 36519830]; capsaicin [PMID 19502594]; carbamazepine [PMID 24752500]; carmustine [PMID 18632648]; chelator [PMID 30911355, 31162603]; chlorpromazine [PMID 15924885]; chromium(6+) [PMID 33677506]; cilostazol [PMID 15723965]; cisplatin [PMID 21157427, 21603599, 24211769]; copper(II) oxide [PMID 32285662]; copper(II) sulfate [PMID 19549813]; coumestrol [PMID 19167446]; deguelin [PMID 33512557]; dibenzo[a,l]pyrene [PMID 16269432]; diclofenac [PMID 24752500]; dihydroxyacetone [PMID 32506039]; dioxygen [PMID 26516004, 32992648].
E2F1 is affected by doxorubicin [PMID 22751436, 22832221, 24816189, 25124555]; endosulfan [PMID 30090376]; etoposide [PMID 19491197]; eugenol [PMID 15574415]; fulvestrant [PMID 20215421]; gefitinib [PMID 17094457, 18347146]; geraniol [PMID 27683099]; harmine [PMID 25751815]; heparin [PMID 20201787]; hydroquinone [PMID 33932074]; hydroxyurea [PMID 24211769]; indirubin [PMID 15056799]; lead nitrate [PMID 24639330]; leptomycin B [PMID 20803015]; menadione [PMID 20044591]; methotrexate [PMID 22484375]; methylarsonous acid [PMID 19945496]; mifepristone [PMID 17545545]; mitomycin C [PMID 24211769]; motexafin gadolinium [PMID 16357179]; niclosamide [PMID 29843133]; ochratoxin A [PMID 29098329]; oleic acid [PMID 16027227]; oligomycin [PMID 15925326]; ozone [PMID 32992648].
E2F1 is affected by palbociclib [PMID 22751436]; paracetamol [PMID 22230336, 25704631, 33387578]; plumbagin [PMID 36336213]; propylparaben [PMID 24481588]; quercetin [PMID 21632981, 27514524]; quinoline [PMID 15450938]; raloxifene hydrochloride [PMID 26660119]; ritonavir [PMID 19386116]; silicon dioxide [PMID 23806026]; silver(1+) nitrate [PMID 22831968]; simvastatin [PMID 17428261]; sirolimus [PMID 12417722]; sodium arsenite [PMID 28595984, 28880708, 29301061, 34032870]; sulforaphane [PMID 31838189]; sulindac [PMID 16488075]; tamoxifen [PMID 15590111, 20215421]; tert-butyl hydroperoxide [PMID 12419474]; testosterone [PMID 21592394]; thapsigargin [PMID 22378314]; tocopherol [PMID 15883045]; trabectedin [PMID 15961672]; troglitazone [PMID 19140230, 19631733, 19908241]; tunicamycin [PMID 22378314]; urethane [PMID 28818685]; valproic acid [PMID 20585447, 25979313, 29154799].
E2F1 is affected by vemurafenib [PMID 27169980]; zinc acetate [PMID 16357179].
E2F1 is in a complex with BIRC5; BRCA1; CCNE1; CDC25A; CDC6; CHEK1; ESR1; HIC1; KAT2B; RB1 [PMID 1531040, 10888886, 12947005, 14681455, 17380128]; RBBP8; RRM2; SP1; TP53; TP73.